Relations of Homo sapiens CTNNBIP1 in Comparative Toxicogenomics Database, through Pathway Commons
This database curates links between chemicals and genes. Its gene-to-gene pairs are inferred by rule, often only because both genes are linked to the same chemical, so the cited papers may not show a direct effect.

CTNNBIP1 controls expression of HIF1A [PMID 34900531]; HK2 [PMID 34900531]; LDHA [PMID 34900531]; PKM [PMID 34900531]; SLC16A3 [PMID 34900531]; SLC2A1 [PMID 34900531]; SLC2A3 [PMID 34900531].
CTNNBIP1 has its expression controlled by NOG [PMID 27188386].
CTNNBIP1 is affected by 2-methylcholine [PMID 21179406]; CGP 52608 [PMID 28238834]; Lactic Acid [PMID 30851411]; N(alpha)-methyl-L-tryptophan [PMID 31054353]; XAV939 [PMID 24534281]; all-trans-retinoic acid [PMID 21934132]; benzo[a]pyrene [PMID 20064835, 26238291, 27901495, 32234424]; bisphenol A [PMID 21786754, 30903817, 31601247]; bruceine D [PMID 34900531]; butanal [PMID 26079696]; caffeine [PMID 35688186]; cisplatin [PMID 27392435]; cocaine [PMID 18000554]; cyclophosphamide [PMID 16322899]; cyclosporin A [PMID 25562108]; dimethylarsinous acid [PMID 23487506]; dorsomorphin [PMID 27188386]; doxorubicin [PMID 16322899]; entinostat [PMID 26272509, 27188386]; fulvestrant [PMID 31601247]; nickel atom [PMID 24768652]; niclosamide [PMID 24534281, 36318118]; okadaic acid [PMID 31115591]; paraquat [PMID 28619522]; phenylmercury acetate [PMID 26272509, 27188386].
CTNNBIP1 is affected by silicon dioxide [PMID 25895662]; sodium arsenite [PMID 34032870]; temozolomide [PMID 31758290]; valproic acid [PMID 21427059, 23179753, 25192806, 37505509].
CTNNBIP1 is in a complex with CTNNB1 [PMID 21885566]; RORA.